MNXR166490: nitroalkane oxidase

Reaction: nitrite + a ketone + H(+) + H2O2 = O2 + a secondary nitroalkane + H2O
Mass and charge balanced.
Compounds:
- nitrite (MNXM107; chebi:16301), NO2, charge -1, SMILES O=N[O-]
- a ketone (MNXM1364674; chebi:17087), CO*2, charge 0, SMILES [*]C([*])=O
- H(+) (MNXM1; mnx:PROTON), H, charge 1, SMILES [H+]
- H2O2 (MNXM732620; chebi:16240), H2O2, charge 0, SMILES [H]OO[H]
- O2 (MNXM735438; chebi:15379), O2, charge 0, SMILES O=O
- a secondary nitroalkane (MNXM742264; chebi:139218), CHNO2*2, charge 0, SMILES [*]C([*])[N+](=O)[O-]
- H2O (WATER; mnx:WATER), H2O, charge 0, SMILES [H]O[H]
EC numbers: 1.7.3.1 (nitroalkane oxidase)

The same reaction in each source database:
- Rhea 26490: a secondary nitroalkane + O2 + H2O = a ketone + nitrite + H2O2 + H(+)
